Organism: Mus musculus

Receptors in cell-cell communication lists:
- Prlr (Prolactin receptor): listed by Cain 2020, CellTalkDB; PMID 28245452
- Loxl2 (Lysyl oxidase homolog 2): listed by Yuzwa 2016

Ligand: Prl3d1
Protein name: Prolactin-3D1